PCDHGC3: pathway-derived functional interactions
Reactome functional interaction network. Organism: Homo sapiens.

PCDHGC3 is acted on by [catalysis, same complex, shared input] CTNNB1.
PCDHGC3 is functionally linked, without direction, to [same complex, shared input] ACTA1, ACTA2, ACTB, ACTBL2, ACTC1, ACTG1, ACTG2, CTNNA2.
PCDHGC3 is functionally linked, without direction, to [same complex] CTNNA1, CTNNA3, CTNNAL1.
PCDHGC3 is functionally linked, without direction, to [shared input] CDH1, CDH10, CDH11, CDH12, CDH13, CDH15, CDH16, CDH17, CDH18, CDH19, CDH20, CDH22, CDH23, CDH24, CDH3, CDH4, CDH5, CDH6, CDH7, CDH8, CDH9, CDHR1, CDHR2, CELSR1, CELSR2, CELSR3, DCHS1, FAT1, FAT2, PCDH1, PCDH10, PCDH11X, PCDH11Y, PCDH12, PCDH15, PCDH20, PCDH7, PCDH8, PCDH9, PCDHA1, PCDHA10, PCDHA11, PCDHA12, PCDHA13, PCDHA2, PCDHA3, PCDHA4, PCDHA5, PCDHA6, PCDHA7, PCDHA8, PCDHA9, PCDHAC1, PCDHAC2, PCDHB1, PCDHB10, PCDHB11, PCDHB12, PCDHB13, PCDHB14, PCDHB15, PCDHB16, PCDHB2, PCDHB3, PCDHB4, PCDHB5, PCDHB6, PCDHB7, PCDHB8, PCDHGA1, PCDHGA10, PCDHGA11, PCDHGA12, PCDHGA2, PCDHGA3, PCDHGA5, PCDHGA6, PCDHGA7, PCDHGA8, PCDHGB1, PCDHGB2, PCDHGB4, PCDHGB6, PCDHGB7, PCDHGC4, PCDHGC5.